Reaction: ATP + 1,2-Diacyl-sn-glycerol <-> ADP + 1,2-Diacyl-sn-glycerol 3-phosphate (SABIO-RK)
Pathways: Biosynthesis of secondary metabolites; Glycerolipid metabolism; Glycerophospholipid metabolism; Metabolic pathways; Phosphatidylinositol signaling system
KEGG Reaction: R02240
MetaNetX Reaction: MNXR147575
Rhea Reaction: 10274

Drosophila melanogaster: diacylglycerol kinase (EC 2.7.1.107), rdgA (Q09103). Source: Diacylglycerol kinase defect in a Drosophila retinal degeneration mutant rdgA (PMID 2538432).
  - 1,2-Diacyl-sn-glycerol + ATP => ADP + 1,2-Diacyl-sn-glycerol 3-phosphate; tissue retina; rate law Michaelis-Menten; pH 6.8, 22 °C; concentration(ATP) 0.001 M, Km(1,2-Diacyl-sn-glycerol) 0.00032 M, concentration(1,2-Diacyl-sn-glycerol) 0.0002 to 0.002 M, Vmax 5e-08 mol s^-1 g^-1
  - 1,2-Diacyl-sn-glycerol + ATP => 1,2-Diacyl-sn-glycerol 3-phosphate + ADP; tissue retina
  - 1,2-Diacyl-sn-glycerol + ATP => ADP + 1,2-Diacyl-sn-glycerol 3-phosphate; tissue retina; activated by 3alpha,12alpha-Dihydroxy-5beta-cholanate
Sus scrofa: diacylglycerol kinase (EC 2.7.1.107), DGKA (P20192). Source: Diacylglycerol kinase from pig brain. Purification and phospholipid dependencies (PMID 6296111).
  - 1,2-Diacyl-sn-glycerol + ATP => 1,2-Diacyl-sn-glycerol 3-phosphate + ADP; tissue brain; activated by Dioleoylphosphatidylcholine; inhibited by Phosphatidylinositol; cofactor Mg2+; concentration(ATP) 0.0016 M, concentration(Mg2+) 0.01 M, concentration(1,2-Diacyl-sn-glycerol) 0.001 M, concentration(Dioleoylphosphatidylcholine) 0.001 M, IC50(Phosphatidylinositol) 0.025 mol, concentration(Phosphatidylinositol) 0 to 5e-05 M